Swainston2016 - Reconstruction of human metabolic network (Recon 2.2) (BioModels MODEL1603150001): Lysine metabolism
Organism: Homo sapiens
24 reactions and 27 genes.

- proton + 3-hydroxy-N(6),N(6),N(6)-trimethyl-L-lysine → glycine + 4-trimethylammoniobutanal in the mitochondrion. glycine hydroxymethyltransferase, mitochondrial (EC 2.1.2.1), encoded by SHMT2. PMID 627563. MM-according to Hulse et. al (1978)
- S-adenosyl-L-methionine + Peptidyl-L-lysine → S-adenosyl-L-homocysteine + Histone N6-methyl-L-lysine + proton in the nucleus. histone-lysine N-methyltransferase, nuclear (EC 2.1.1.43), encoded by SETDB1 or SUV39H1 or KMT2C or EHMT2 or SUV39H2 or SETDB2 or EHMT1 or DOT1L or KMT5A or SETD7. PMID 14765126. MM. siRNA knockdown in cell line - inhibited function; mainly function in heterochromatic regions
- S-adenosyl-L-methionine + Histone N6-methyl-L-lysine → S-adenosyl-L-homocysteine + Protein N6,N6-dimethyl-L-lysine + proton in the nucleus. histone-lysine N-methyltransferase, nuclear (EC 2.1.1.43), encoded by SETDB1 or SUV39H1 or KMT2C or EHMT2 or SUV39H2 or SETDB2 or EHMT1 or DOT1L or KMT5A or SETD7. PMID 14765126. MM. siRNA knockdown in cell line - inhibited function; mainly function in heterochromatic regions
- S-adenosyl-L-methionine + Protein N6,N6-dimethyl-L-lysine → S-adenosyl-L-homocysteine + Protein N6,N6,N6-trimethyl-L-lysine in the nucleus. histone-lysine N-methyltransferase, nuclear (EC 2.1.1.43), encoded by SETDB1 or SUV39H1 or KMT2C or EHMT2 or SUV39H2 or SETDB2 or EHMT1 or DOT1L or KMT5A or SETD7. PMID 14765126. MM. siRNA knockdown in cell line - inhibited function; mainly function in heterochromatic regions
- dioxygen + water + L-lysinium(1+) → hydrogen peroxide + ammonium + 6-amino-2-oxohexanoic acid in the peroxisome. L-lysine oxidase, peroxisomal (EC 1.4.3.14), no gene assigned. PMID 10485319, 10772957, 6811962.
- 6-amino-2-oxohexanoic acid → 1-piperideine-2-carboxylate + water in the peroxisome. PPD2CSPp, no gene assigned. PMID 10485319, 10772957. spontaneous cyclization reaction MM
- 1-piperideine-2-carboxylate + proton + NADH(2-) → L-pipecolic acid + NAD(1-) in the peroxisome. delta1-piperideine-2-carboxylate reductase, perixosomal (EC 1.5.1.1, 1.5.1.21), no gene assigned. PMID 10485319, 10772957.
- L-pipecolic acid + dioxygen → proton + hydrogen peroxide + 1-piperideine-6-carboxylate in the peroxisome. L-pipecolate oxidase, peroxisomal (EC 1.5.3.7), encoded by PIPOX. PMID 10772957.
- L-lysinium(1+) → Procollagen L-lysine in the cytoplasm. Virtual reaction/potential definition (EC 3.5.4.15), no gene assigned. PMID 10348987, 14725335.
- dioxygen + 2-oxoglutarate(2-) + Procollagen L-lysine → carbon dioxide + succinate(2-) + erythro-5-hydroxy-L-lysinium(1+) + proton in the cytoplasm. Procollagen-lysine 1, 2-oxoglutarate 5-dioxygenase (EC 1.14.11.4), encoded by PLOD1 or PLOD2 or PLOD3. MM unbalanced reaction
- water + proton + 1-piperideine-6-carboxylate ⇌ L-allysine in the cytoplasm. RE1254 (EC 1.14.17.1), no gene assigned. PMID 3443096, 7759508, 9763470.
- water + NAD(1-) + L-allysine → 2 proton + L-2-aminoadipate(1-) + NADH(2-) in the cytoplasm. L-2-Aminoadipate-6-semialdehyde:NAD+ 6-oxidoreductase Lysine degradation EC:1.2.1.31, encoded by ALDH7A1. PMID 2160277.
- L-2-aminoadipate(1-) + 2-oxoglutarate(2-) ⇌ 2-oxoadipate(2-) + L-glutamate(1-) in the cytoplasm. 2-aminoadipate transaminase, irreversible (EC 2.6.1.39), encoded by AADAT. PMID 12126930.
- L-2-aminoadipate(1-) [cytoplasm] + 2-oxoglutarate(2-) [mitochondrion] → L-2-aminoadipate(1-) [mitochondrion] + 2-oxoglutarate(2-) [cytoplasm]. L-2-aminoadipate shuttle (cytosol/mitochondria), encoded by SLC25A21. PMID 11083877. SAB PMID 11083877
- 2-oxoglutarate(2-) + L-2-aminoadipate(1-) ⇌ 2-oxoadipate(2-) + L-glutamate(1-) in the mitochondrion. L-2-Aminoadipate:2-oxoglutarate aminotransferase Lysine biosynthesis / Lysine degradation EC:2.6.1.39, encoded by AADAT. PMID 8087205.
- 2-oxoadipate(2-) + coenzyme A(4-) + NAD(1-) → carbon dioxide + glutaryl-CoA(5-) + NADH(2-) in the mitochondrion. 2-Oxoadipate:lipoamde 2-oxidoreductase(decarboxylating and acceptor-succinylating) (mitochondria) (EC 2.3.1.61), encoded by PDHX and DLD and DLST and OGDH.
- water + NAD(1-) + L-saccharopinate(1-) ⇌ proton + NADH(2-) + L-glutamate(1-) + L-allysine in the mitochondrion. N6-(L-1,3-Dicarboxypropyl)-L-lysine:NAD+ oxidoreductase; N6-(L-1,3-Dicarboxypropyl)-L-lysine:NAD+ oxidoreductase (L-glutamate-forming) Lysine degradation EC:1.5.1.9, encoded by AASS. PMID 235294, 4774398.
- water + NAD(1-) + L-allysine → 2 proton + L-2-aminoadipate(1-) + NADH(2-) in the mitochondrion. L-aminoadipate-semialdehyde dehydrogenase (NADH), mitochondrial (EC 1.2.1.31), no gene assigned. PMID 15865210. MM. Found under reaction synonym name: 2-aminoadipic 6-semialdehyde dehydrogenase; Evidence was from mouse with identification of good human ortholog for U26 in the mouse that catalyzes this reaction. There was NOT evidence here specific to mitochondria, though. (Nathan Price)
- dioxygen + 2-oxoglutarate(2-) + 4-(trimethylammonio)butanoate → carbon dioxide + (R)-carnitine + succinate(2-) in the cytoplasm. 4-Trimethylammoniobutanoate,2-oxoglutarate:oxygen oxidoreductase (3-hydroxylating) (EC 1.14.11.1), encoded by BBOX1. PMID 9753662.
- dioxygen + 2-oxoglutarate(2-) + N(6),N(6),N(6)-trimethyl-L-lysine → carbon dioxide + succinate(2-) + 3-hydroxy-N(6),N(6),N(6)-trimethyl-L-lysine + proton in the cytoplasm. trimethyllysine dioxygenase (EC 1.14.11.8), encoded by TMLHE. PMID 11431483, 11802770, 627563.
- proton + 3-hydroxy-N(6),N(6),N(6)-trimethyl-L-lysine → glycine + 4-trimethylammoniobutanal in the cytoplasm. glycine hydroxymethyltransferase (EC 2.1.2.1), encoded by SHMT1. PMID 627563. MM-accoding to Hulse et. al (1978)
- water + NAD(1-) + 4-trimethylammoniobutanal → 2 proton + NADH(2-) + 4-(trimethylammonio)butanoate in the cytoplasm. 4-trimethylaminobutyraldehyde dehydrogenase (EC 1.2.1.47), encoded by ALDH9A1. PMID 10702312, 8645224, 8786138.
- proton + NADPH(4-) + 2-oxoglutarate(2-) + L-lysinium(1+) → water + NADP(3-) + L-saccharopinate(1-) in the mitochondrion. saccharopine dehydrogenase (NADP, L-lysine forming), mitochondrial (EC 1.5.1.8), encoded by AASS. PMID 10775527.
- water + NADP(3-) + L-saccharopinate(1-) → proton + NADPH(4-) + L-glutamate(1-) + L-allysine in the mitochondrion. saccharopine dehydrogenase (NAD, L-glutamate forming), mitochondrial (EC 1.5.1.10), encoded by AASS. PMID 10775527.